Heparan sulfate glucosamine 3-O-sulfotransferase 3A1 (gene HS3ST3A1, UniProt Q9Y663, HMDBP00340, locus 17p12); also called 3-OST-3A, Heparan sulfate 3-O-sulfotransferase 3A1, Heparan sulfate D-glucosaminyl 3-O-sulfotransferase 3A1, h3-OST-3A

Organism: Homo sapiens
Type: enzyme
EC: 2.8.2.30
Location: Golgi apparatus membrane; Single-pass type II membrane protein (Probable)
General function: Involved in sulfotransferase activity
Specific function: Sulfotransferase that utilizes 3'-phospho-5'-adenylyl sulfate (PAPS) to catalyze the transfer of a sulfo group to an N-unsubstituted glucosamine linked to a 2-O-sulfo iduronic acid unit on heparan sulfate. Catalyzes the O-sulfation of glucosamine in IdoUA2S-GlcNS and also in IdoUA2S-GlcNH2. The substrate-specific O-sulfation generates an enzyme-modified heparan sulfate which acts as a binding receptor to Herpes simplex virus-1 (HSV-1) and permits its entry. Unlike 3-OST-1, does not convert non-anticoagulant heparan sulfate to anticoagulant heparan sulfate.
Domains: Sulfotransfer_1 (PF00685)

Reactions
Phosphoadenosine phosphosulfate + [heparan sulfate]-glucosamine = Adenosine 3',5'-diphosphate + [heparan sulfate]-glucosamine 3-sulfate (experimental data)

Associated metabolites
Iduronic acid; Citric acid (PMID 17139284, 17016423); Phosphoadenosine phosphosulfate; Adenosine 3',5'-diphosphate

Pathways
Glycosaminoglycan biosynthesis - heparan sulfate / heparin (map00534)

Gene Ontology
Biological process: glycosaminoglycan biosynthetic process; small molecule metabolic process; carbohydrate metabolic process
Cellular component: Golgi membrane; integral to membrane
Function: catalytic activity; transferase activity; sulfotransferase activity; transferase activity, transferring sulfur-containing groups
Molecular function: [heparan sulfate]-glucosamine 3-sulfotransferase 3 activity; sulfotransferase activity

References
PMID 14702039, PMID 15489334, PMID 12975309, PMID 9988767, PMID 10520990, PMID 9988768, PMID 10608887, PMID 15304505